Caption: Omega-3 fatty acid pathway. The human omega-3 fatty acid metabolism pathway is composed of 12 enzymes. The enzymes colored in red are not found in fish. The three enzymes in yellow are in the gene families found in fish, but the presence of these specific enzymes is not clear. This shows that fish lack enzymes to convert the intermediate metabolites, which are the source of omega-3 fatty acids important to human health. The common omega-3 fatty acid variants are in red font.
Paper: Constructing a fish metabolic network model. Shuzhao Li, et al. Genome Biol. 2010;11(11):R115-R115. PMC3156954, F4
Pathway figure: Omega-3 fatty acid pathway
